C5a-C5a:C1b+*-*+S2a:O5a+R-O5a+R
KEGG reaction class RC02997 (atom-type changes at the reaction centre, the different atoms and the matched atoms)

## Substrate-product pairs
  Acyl-CoA / 3-Oxoacyl-CoA

## Reactions
  Malonyl-CoA + Acyl-CoA <=> 3-Oxoacyl-CoA + CoA + CO2 (R09419)
  Acyl-CoA + Acetyl-CoA <=> CoA + 3-Oxoacyl-CoA (R00391)

## Orthologs
  elongation of very long chain fatty acids protein 6 [EC:2.3.1.199] (K10203)
  elongation of very long chain fatty acids protein 2 [EC:2.3.1.199] (K10205)
  elongation of very long chain fatty acids protein 5 [EC:2.3.1.199] (K10244)
  fatty acid elongase 2 [EC:2.3.1.199] (K10245)
  fatty acid elongase 3 [EC:2.3.1.199] (K10246)
  elongation of very long chain fatty acids protein 1 [EC:2.3.1.199] (K10247)
  elongation of very long chain fatty acids protein 3 [EC:2.3.1.199] (K10248)
  elongation of very long chain fatty acids protein 4 [EC:2.3.1.199] (K10249)
  elongation of very long chain fatty acids protein 7 [EC:2.3.1.199] (K10250)
  3-ketoacyl-CoA synthase [EC:2.3.1.199] (K15397)
